TOM40 (SGD:S000004816)
GO-CAM causal activity model. Organism: Saccharomyces cerevisiae S288C.

Annotated activities:
- TOM40 acts in protein import into mitochondrial matrix [PMID 15590639]
- TOM40 has transmembrane protein transporter activity [PMID 9774109]
Other statements:
- TOM40 (located in mitochondrial outer membrane) [PMID 16407407]
- TOM40 (located in mitochondrion) [PMID 11914276]
- TOM40 (part of mitochondrial outer membrane translocase complex) [PMID 9774667]